Caption: Membrane-bound Notch ligands (Dll1,3,4 and Jag1,2) are characterized by a Delta/Serrate/Lag2 (DSL) motif (yellow) located in the extracellular domain. The Notch receptor (Notch1-4) is processed at the S1 site by a furin protease, sugar-modified by Fringe in the Golgi, and inserted into the membrane as a heterodimer with a large extracellular domain (NECD). Ligand-receptor interaction leads to two consecutive cleavage events (at S2 and S3 sites), respectively carried out by an ADAM protease and presenilin, which release the Notch intracellular domain (NICD). NICD translocates to the nucleus and forms a transcriptional activation complex after binding to Mastermind (MAML) and CSL/RBPJk/Su(H). This ternary complex activates the transcription of a set of target genes including Hes, Hey and others.
Paper: Coordinating tissue interactions: Notch signaling in cardiac development and disease. José Luis de la Pompa, et al. Dev Cell. ;22(2):244-254. PMC3285259, Figure 1
Pathway figure: Coordinating tissue interactions: Notch signaling in cardiac development and disease
